hsa-miR-4687-5p
Homo sapiens, miRTarBase

Content: experimentally tested microRNA to target interactions; genes are those of the organism named

Weak evidence from HITS-CLIP, PMID 19536157 (10):
- HSBP1 (heat shock factor binding protein 1)
- CAPN6 (calpain 6)
- CHRNE (cholinergic receptor nicotinic epsilon subunit)
- KCNH1 (potassium voltage-gated channel subfamily H member 1)
- RAC3 (Rac family small GTPase 3)
- SHISA4 (shisa family member 4)
- HOXB8 (homeobox B8)
- HIVEP3 (HIVEP zinc finger 3)
- UTP4 (UTP4 small subunit processome component)
- ZCCHC24 (zinc finger CCHC-type containing 24)

Weak evidence from HITS-CLIP, PMID 23313552 (5):
PAK2, NUP98, CLIC4, PNPLA3, NHSL2

Weak evidence from HITS-CLIP, PMID 23824327 (15):
- CASTOR2 (cytosolic arginine sensor for mTORC1 subunit 2)
- SERPINF2 (serpin family F member 2)
- RAB3IP (RAB3A interacting protein)
- SLC22A1 (solute carrier family 22 member 1)
- GAPVD1 (GTPase activating protein and VPS9 domains 1)
- WDR26 (WD repeat domain 26)
- DENND5B (DENN domain containing 5B)
- MTHFD2 (methylenetetrahydrofolate dehydrogenase (NADP+ dependent) 2, methenyltetrahydrofolate cyclohydrolase)
- POTED (POTE ankyrin domain family member D)
- DSN1 (DSN1 component of MIS12 kinetochore complex)
- CNOT6L (CCR4-NOT transcription complex subunit 6 like)
- RAB4A (RAB4A, member RAS oncogene family)
- B3GNT7 (UDP-GlcNAc:betaGal beta-1,3-N-acetylglucosaminyltransferase 7)
- DDR2 (discoidin domain receptor tyrosine kinase 2)
- TEX9 (testis expressed 9)

Weak evidence from HITS-CLIP, PMID 27418678 (1):
PRKAR2A

Weak evidence from PAR-CLIP, PMID 20371350 (3):
- PRRG4 (proline rich and Gla domain 4)
- SLC25A12 (solute carrier family 25 member 12)
- SOX4 (SRY-box transcription factor 4)

Weak evidence from PAR-CLIP, PMID 21572407 (5):
- SRP9 (signal recognition particle 9)
- PARP1 (poly(ADP-ribose) polymerase 1)
- FAM120AOS (family with sequence similarity 120 member A opposite strand)
- ZNF200 (zinc finger protein 200)
- SAE1 (SUMO1 activating enzyme subunit 1)

Weak evidence from PAR-CLIP, PMID 22012620 (4):
- CMSS1 (cms1 ribosomal small subunit homolog)
- SLC66A2 (solute carrier family 66 member 2)
- SPIN4 (spindlin family member 4)
- FBXL19 (F-box and leucine rich repeat protein 19)

Weak evidence from PAR-CLIP, PMID 23446348 (5):
ELK4, GDI1, MTA3, NFIC, SLC16A13

Weak evidence from PAR-CLIP, PMID 23592263 (4):
- YWHAG (tyrosine 3-monooxygenase/tryptophan 5-monooxygenase activation protein gamma)
- SLC35H1 (solute carrier family 35 member H1)
- MCC (MCC regulator of Wnt signaling pathway)
- ATG7 (autophagy related 7)

Weak evidence from PAR-CLIP, PMID 26701625 (9):
TPM3, ALDOA, AJAP1, PROSER2, PPM1D, RSPO1, LARP1, SH2D5, ADGRB2

Weak evidence from PAR-CLIP, PMID 27292025 (3):
ESS2, ISY1, NECAB3
